Type: protein
Organism: Homo sapiens

Targets:
1. [this protein] up-regulates BAX (indirect). PMID 15071501
2. [this protein] up-regulates JUN by binding. PMID 9405416
3. [this protein] down-regulates JUNB by binding. PMID 9405416
4. [this protein] up-regulates ATF2 by phosphorylation at Thr69, Thr71. PMID 7737130, PMID 20068231
5. [this protein] up-regulates the activity of ATP2A2 by phosphorylation. PMID 33334123
6. [this protein] up-regulates BAZ1B by phosphorylation at Ser158. PMID 19776015
7. [this protein] up-regulates the activity of BCL2L11 by phosphorylation at Ser59, Ser77. PMID 12818176
8. [this protein] up-regulates the activity of BID by phosphorylation at Thr59. PMID 25077544
9. [this protein] up-regulates CTNNB1 by phosphorylation at Ser605, Ser191. PMID 18423204
10. [this protein] up-regulates the activity of EGLN2 by phosphorylation at Ser162, Ser74. PMID 27263528
11. [this protein] up-regulates the activity of ELK1 by phosphorylation at Ser389. PMID 8846788
12. [this protein] up-regulates H2AX by phosphorylation at Ser140. PMID 18158901
13. [this protein] up-regulates JUN by phosphorylation at Ser63, Ser73. PMID 19118012, PMID 12040039
14. [this protein] up-regulates the activity of MAPK8IP1 by phosphorylation at Thr103. PMID 12756254
15. [this protein] up-regulates MAPK8IP3 by phosphorylation at Thr265, Thr275, Thr286. PMID 15767678
16. [this protein] up-regulates MYC by phosphorylation at Ser71, Ser62. PMID 10551811
17. [this protein] up-regulates the activity of NFATC4 by phosphorylation at Ser213, Ser217. PMID 17875713
18. [this protein] stabilizes PIN1 by phosphorylation at Ser115. PMID 34048060
19. [this protein] up-regulates PSEN1 by phosphorylation at Thr320, Ser319. PMID 18667537
20. [this protein] up-regulates the activity of SRC by phosphorylation. PMID 25377781
21. [this protein] up-regulates STAT3 by phosphorylation at Ser727. PMID 18691976
22. [this protein] up-regulates TP53 by phosphorylation at Ser20, Ser6. PMID 11896587, PMID 17525747
23. [this protein] down-regulates the activity of ATN1 by phosphorylation at Ser739. PMID 12812981
24. [this protein] destabilizes BCL2L11 by phosphorylation at Ser69. PMID 18174237
25. [this protein] down-regulates CDC25C by phosphorylation at Ser168. PMID 20220133
26. [this protein] down-regulates the activity of ELK3 by phosphorylation. PMID 11042694
27. [this protein] down-regulates IRS1 by phosphorylation at Tyr632, Ser307, Ser315, Tyr612. PMID 14579029, PMID 9335553
28. [this protein] destabilizes KLF13 by phosphorylation at Ser119, Ser123. PMID 37029927
29. [this protein] down-regulates MFN2 by phosphorylation at Ser27. PMID 22748923
30. [this protein] down-regulates NFATC2 by phosphorylation. PMID 14517246
31. [this protein] down-regulates NFATC3 by phosphorylation at Ser163, Ser165. PMID 9374467
32. [this protein] down-regulates PPM1J by phosphorylation at Ser93. PMID 18553930
33. [this protein] down-regulates RRN3 by phosphorylation at Thr200. PMID 15805466
34. [this protein] down-regulates the activity of RXRA by phosphorylation at Ser260. PMID 16551633
35. [this protein] down-regulates SFN by phosphorylation at Ser186. PMID 15071501
36. [this protein] down-regulates STMN1 by phosphorylation at Ser38. PMID 20630875
37. [this protein] down-regulates TOB1 by phosphorylation at Ser164, Ser154, Ser152. PMID 12151396, PMID 12050114
38. [this protein] down-regulates YWHAZ by phosphorylation at Ser184. PMID 15071501
39. [this protein] acts, with unknown effect, on SH3BP5 by phosphorylation at Ser351. PMID 15158451
40. [this protein] down-regulates NFATC3 by relocalization. PMID 14517246

Regulator: MAPK9
Identifier: P45984
Protein name: Mitogen-activated protein kinase 9